Mocs1 (MGI:MGI:1928904)
Organism: Mus musculus
Type: Gene Ontology causal activity model

Annotated activities:
- Mocs1 has GTP 3',8'-cyclase activity [mutant phenotype: PMID 17236133]
- Mocs1 has cyclic pyranopterin monophosphate synthase activity [sequence orthology: GO_REF:0000008]
- Mocs1 acts causally upstream of or within molybdopterin cofactor biosynthetic process [mutant phenotype: PMID 15862276]